# NADH-ubiquinone oxidoreductase chain 1 (gene ND1, UniProt Q45MJ0, BMDBP00278)

Organism: Bos taurus
Type: enzyme
General function: Energy production and conversion

## Associated metabolites
Ubiquinol; QH2; NADH; Ubiquinone; Ubiquinol-6